Type: protein
Organism: Homo sapiens

Targets:
[this protein] up-regulates ALPL (indirect). PMID 19175684
[this protein] up-regulates the activity of DVL1 (indirect). PMID 18772438
[this protein] stabilizes FBN1 (indirect). PMID 17943183
[this protein] up-regulates the activity of FZD1 by binding. PMID 10601008, PMID 21078818
[this protein] up-regulates FZD2 by binding. PMID 19910923
[this protein] up-regulates the activity of FZD3 by binding. PMID 10601008, PMID 21078818
[this protein] up-regulates FZD8 by binding. PMID 22653731
[this protein] up-regulates the activity of Frizzled (protein family) by binding. PMID 18697834, PMID 21078818
[this protein] up-regulates the activity of LRP5 by binding. PMID 15578921, PMID 21078818
[this protein] up-regulates the activity of LRP6 by binding. PMID 21078818, PMID 16890161, PMID 15578921
[this protein] up-regulates RYK by binding. PMID 15454084

Regulator: WNT3A
Identifier: P56704
Protein name: Protein Wnt-3a